2-methylamino-1,4-naphthoquinone
Rattus norvegicus, Comparative Toxicogenomics Database, MeSH C523364

2-methylamino-1,4-naphthoquinone results in increased activity of protein:
- Nqo1 (PMID 17265417)
